# Congenital erythroderma with palmoplantar keratoderma, hypotrichosis, and hyper-IgE
KEGG disease H03008
Category: Congenital malformation

Congenital erythroderma with palmoplantar keratoderma, hypotrichosis, and hyper-IgE (EPKHE) is a rare genetic syndrome characterized by severe dermatitis, multiple allergies, and metabolic wasting. Pathogenic variants in DSG1 have been identified as the cause of this disorder. DSG1 encodes desmoglein 1, a key component of desmosomes, which anchor the cell surface to the keratin cytoskeleton and play an essential role in maintaining epidermal integrity and barrier function.

[Genes]
- DSG1 (desmoglein 1)

[Pathways]
- Cadherin signaling (hsa04519)

[Networks]
- Cadherin signaling (nt06549)

[Classification]
- Human diseases in ICD-11 classification > 20 Developmental anomalies > Multiple developmental anomalies or syndromes > LD27  Syndromes with skin or mucosal anomalies as a major feature
- Pathway-based classification of diseases > Cellular processes > nt06549  Cadherin signaling

[Cross-references]
- ICD-11: LD27.Y
- OMIM: 615508

[References]
- Samuelov L et al. Desmoglein 1 deficiency results in severe dermatitis, multiple allergies and metabolic wasting. Nat Genet 45:1244-1248 (2013) doi:10.1038/ng.2739
